Organism: Acinetobacter baylyi (strain ATCC 33305 / BD413 / ADP1)

Sub-pathway: AMP from IMP
Step 1 of 2: Adenylosuccinate synthetase, gene purA (ACIAD1258), UniProt Q6FCS7, EC 6.3.4.4
  IMP + L-aspartate + GTP = N(6)-(1,2-dicarboxyethyl)-AMP + GDP + phosphate + 2 H(+) [RHEA:15753]
  Cofactors: Mg(2+)
  Location: Cytoplasm
  Evidence for the pathway: by sequence model

Pathway: AMP biosynthesis via de novo pathway (purine metabolism) in Acinetobacter baylyi (strain ATCC 33305 / BD413 / ADP1).
